# arabinogalactan degradation locus of Bifidobacterium longum JCM 7052 (PUL0650)

Experimentally studied polysaccharide utilization locus (dbCAN-PUL).
Substrate: arabinogalactan
Direction: degradation
Organism: Bifidobacterium longum JCM 7052
Genome: NZ_AP022379.1, 35557-47456
Loci: BLGA_RS00155-BLGA_RS00185 (BLGA_00290-BLGA_00350)
Evidence: enzyme activity assay, high performance anion exchange chromatography, recombinant protein expression, NMR, gene deletion mutant and growth assay
PMID: 33674431
CAZyme families: GH36,GH39|CBM35
Paper: Novel 3-O-alpha-d-Galactosyl-alpha-l-Arabinofuranosidase for the Assimilation of Gum Arabic Arabinogalactan Protein in Bifidobacterium longum subsp. longum. 33674431, Appl Environ Microbiol. 2021 Apr 27;87(10):e02690-20. doi: 10.1128/AEM.02690-20. Print 2021 Apr 27.

Gum arabic arabinogalactan (AG) protein (AGP) is a unique dietary fiber that is degraded and assimilated by only specific strains of Bifidobacterium longum subsp. longum Here, we identified a novel 3-O-alpha-d-galactosyl-alpha-l-arabinofuranosidase (GAfase) from B. longum JCM7052 and classified it into glycoside hydrolase family 39 (GH39). GAfase released alpha-d-Galp-(1-->3)-l-Ara and beta-l-Arap-(1-->3)-l-Ara from gum arabic AGP and beta-l-Arap-(1-->3)-l-Ara from larch AGP, and the alpha-d-Galp-(1-->3)-l-Ara release activity was found to be 594-fold higher than that of beta-l-Arap-(1-->3)-l-Ara. The GAfase gene was part of a gene cluster that included genes encoding a GH36 alpha-galactosidase candidate and ABC transporters for the assimilation of the released alpha-d-Galp-(1-->3)-l-Ara in B. longum Notably, when alpha-d-Galp-(1-->3)-l-Ara was removed from gum arabic AGP, it was assimilated by both B. longum JCM7052 and the nonassimilative B. longum JCM1217, suggesting that the removal of alpha-d-Galp-(1-->3)-l-Ara from gum arabic AGP by GAfase permitted the cooperative action with type II AG degradative enzymes in B. longum The present study provides new insight into the mechanism of gum arabic AGP degradation in B. longumIMPORTANCE Bifidobacteria harbor numerous carbohydrate-active enzymes that degrade several dietary fibers in the gastrointestinal tract. B. longum JCM7052 is known to exhibit the ability to assimilate gum arabic AGP, but the key enzyme involved in the degradation of gum arabic AGP remains unidentified. Here, we cloned and characterized a GH39 3-O-alpha-d-galactosyl-alpha-l-arabinofuranosidase (GAfase) from B. longum JCM7052. The enzyme was responsible for the release of alpha-d-Galp-(1-->3)-l-Ara and beta-l-Arap-(1-->3)-l-Ara from gum arabic AGP. The presence of a gene cluster including the GAfase gene is specifically observed in gum arabic AGP assimilative strains. However, GAfase carrier strains may affect GAfase noncarrier strains that express other type II AG degradative enzymes. These findings provide insights into the bifidogenic effect of gum arabic AGP.

Genes in order:

BLGA_RS00155, 1-1014 (-): transcription factor, LacI,DBD-SUPERFAMILY + 0036955
BLGA_RS00160, 1353-2612 (+): signal transduction protein, SBP_bac_1
BLGA_RS00165, 2791-3717 (+): transporter, TC 3.A.1.1.7
BLGA_RS00170, 3719-4582 (+): transporter, TC 3.A.1.1.45
BLGA_RS00175, 4613-6763 (+): CAZyme, GH36
BLGA_RS00180, 7101-10388 (+): CAZyme, GH39 + CBM35
BLGA_RS00185, 10611-11900 (+): ATP-binding protein